Candidate Homo sapiens genes, from OCR of the figure and alias matching: CTF1, LIF, NACA2, IGF1, DAO, IGF1R, GRB2, GAL, GSK3B, CRAT

Caption: Differentially expressed miRNA-mRNA pairs in nuclear factor of activated T cells (NFAT) cardiac hypertrophy pathway from NHE1 transgenic mouse hearts. Red, upregulation; green, downregulation.
Paper: Exploring miRNA-mRNA regulatory network in cardiac pathology in Na+/H+ exchanger isoform 1 transgenic mice. Jin Xue, et al. Physiol Genomics. 2018 Oct 1;50(10):846-861. PMC6230871, F7
Pathway figure: Differentially expressed miRNA-mRNA pairs in nuclear factor of activated T cells (NFAT) cardiac hypertrophy pathway from NHE1 transgenic mouse hearts
